Reaction: 4 hn + 2 plastoquinone-9 + 2 H2O = 2 plastoquinol-9 + O2
Not balanced or not checked.
Compounds:
- hn (MNXM162292; keggC:C00205)
- plastoquinone-9 (MNXM732531; chebi:28377), C53H80O2, charge 0, SMILES CC(C)=CCC/C(C)=C/CC/C(C)=C/CC/C(C)=C/CC/C(C)=C/CC/C(C)=C/CC/C(C)=C/CC/C(C)=C/CC/C(C)=C/CC1=CC(=O)C(C)=C(C)C1=O
- H2O (WATER; mnx:WATER), H2O, charge 0, SMILES [H]O[H]
- plastoquinol-9 (MNXM6387; chebi:28026), C53H82O2, charge 0, SMILES CC(C)=CCC/C(C)=C/CC/C(C)=C/CC/C(C)=C/CC/C(C)=C/CC/C(C)=C/CC/C(C)=C/CC/C(C)=C/CC/C(C)=C/CC1=C(O)C(C)=C(C)C(O)=C1
- O2 (MNXM735438; chebi:15379), O2, charge 0, SMILES O=O

The same reaction in each source database:
- ModelSEED: 2 H2O + 2 Plastoquinone A + 4 hn = O2 + 2 Plastoquinol-9

Names: H2O:plastoquinone reductase (light-dependent); PSII-RXN.c; photosystem II; PSII-RXN.d
EC numbers: 1.10.3.9 (photosystem II)
Source identifiers: ModelSEED rxn20632, ModelSEED rxn20633
MetaNetX MNXR175670
